Organism: Kosmotoga olearia (strain ATCC BAA-1733 / DSM 21960 / TBF 19.5.1)

Sub-pathway: (S)-lactate from pyruvate
Step 1 of 1: L-lactate dehydrogenase, gene ldh (Kole_0912), UniProt C5CGP2, EC 1.1.1.27
  (S)-lactate + NAD(+) = pyruvate + NADH + H(+) [RHEA:23444]
  Regulation: Allosterically activated by fructose 1,6-bisphosphate (FBP).
  Location: Cytoplasm
  Function: Catalyzes the conversion of lactate to pyruvate.
  Evidence for the pathway: by sequence model

Pathway: pyruvate fermentation to lactate (fermentation) in Kosmotoga olearia (strain ATCC BAA-1733 / DSM 21960 / TBF 19.5.1).
